XIAP
Type: protein
Organism: Homo sapiens
Identifier: P98170
Protein name: E3 ubiquitin-protein ligase XIAP

Curated causal relations that act on it:
- BIRC5 (Baculoviral IAP repeat-containing protein 5) up-regulates XIAP by binding.
  Evidence (PMID 15218035; Homo sapiens): Formation of a survivin-xiap complex promotes increased xiap stability against ubiquitination/proteasomal destruction and synergistic apoptosis
- AKT (protein family: AKT1, AKT2, AKT3) stabilizes XIAP by phosphorylation at Ser87 (VGRHRKVsPNCRFIN).
  Evidence (PMID 14645242; Homo sapiens, ovary cancer cell): Akt, including akt1 and akt2, interacts with and phosphorylates x-linked inhibitor of apoptosis protein (xiap) at residue serine-87 in vitro and in vivo. Phosphorylation of xiap by akt protects xiap from ubiquitination and degradation in response to cisplatin.
- AKT1 (RAC-alpha serine/threonine-protein kinase) stabilizes XIAP by phosphorylation at Ser87 (VGRHRKVsPNCRFIN).
  Evidence (PMID 14645242; Homo sapiens, ovary cancer cell): Akt, including akt1 and akt2, interacts with and phosphorylates x-linked inhibitor of apoptosis protein (xiap) at residue serine-87 in vitro and in vivo. Phosphorylation of xiap by akt protects xiap from ubiquitination and degradation in response to cisplatin.
- AKT2 (RAC-beta serine/threonine-protein kinase) up-regulates XIAP by phosphorylation at Ser87 (VGRHRKVsPNCRFIN).
  Evidence (PMID 14645242; Homo sapiens): Here, we demonstrate that akt, including akt1 and akt2, interacts with and phosphorylates x-linked inhibitor of apoptosis protein (xiap) at residue serine-87 in vitro and in vivo. Phosphorylation of xiap by akt protects xiap from ubiquitination and degradation in response to cisplatin. Moreover, autoubiquitination of xiap is also inhibited by akt.
- GSK3B (Glycogen synthase kinase-3 beta) up-regulates the activity of XIAP by phosphorylation at Thr180 (WPDYAHLtPRELASA).
  Evidence (PMID 29678905; Homo sapiens, HEK-293T cell): We now demonstrate that XIAP is phosphorylated by GSK3 at threonine 180, and that an alanine mutant (XIAPT180A) exhibits decreased Wnt activity compared to wild-type XIAP in cultured human cells and in Xenopus embryos.
- RAF1 (RAF proto-oncogene serine/threonine-protein kinase) up-regulates the activity of XIAP by phosphorylation.
  Evidence (PMID 16964381; Homo sapiens): Interaction and stabilization of X-linked inhibitor of apoptosis by Raf-1 protein kinase. We also demonstrate that Raf-1 phosphorylates XIAP in vitro and in vivo.
- Ub:E2 (complex: E2 conjugating enzyme, Ubiquitin) up-regulates the activity of XIAP by ubiquitination.
  Evidence (PMID 34199813; Homo sapiens): The ubiquitination process is mediated sequentially by three classes of enzymes consisting of a Ub-activating enzyme E1, a Ub-conjugating enzyme E2, and a Ub ligase E3. Ub is first activated by E1 in an adenosine 5′-triphosphate (ATP)-dependent manner t
- DIABLO (Diablo IAP-binding mitochondrial protein) down-regulates the quantity of XIAP by binding.
  Evidence (PMID 14523016; Homo sapiens, HEK-293 cell, HeLa cell): Smac3, a novel Smac/DIABLO splicing variant, accelerates XIAP auto-ubiquitination and destruction
- DIABLO (Diablo IAP-binding mitochondrial protein) down-regulates the activity of XIAP by binding.
  Evidence (PMID 10929711; Homo sapiens, HeLa cell): Smac promotes caspase-9 activation by binding to inhibitor of apoptosis proteins, iaps, and removing their inhibitory activity.
  Evidence (PMID 11583623; Homo sapiens, HEK-293 cell, HeLa cell; Smac/DIABLO released from mitochondria): Smac/diablo, an inhibitor of xiap, is released from mitochondria upon receiving apoptotic stimuli and binds to the bir2 and bir3 domains of xiap, thereby inhibiting its caspase-inhibitory activity
- DIABLO (Diablo IAP-binding mitochondrial protein) down-regulates XIAP by binding.
  Evidence (PMID 10929711; Homo sapiens): Smac promotes caspase-9 activation by binding to inhibitor of apoptosis proteins, iaps, and removing their inhibitory activity.
- HTRA2 (Serine protease HTRA2, mitochondrial) down-regulates XIAP by binding.
  Evidence (PMID 11583623; Homo sapiens): Here we report that a serine protease called htra2/omi is released from mitochondria and inhibits the function of xiap by direct binding in a similar way to diablo.
- SEPTIN4 (Septin-4) down-regulates the quantity of XIAP by binding.
  Evidence (PMID 15029247; Chlorocebus aethiops, COS cell): The mitochondrial ARTS protein promotes apoptosis through targeting XIAP. Binding of ARTS to XIAP is direct, as recombinant ARTS and XIAP proteins can bind to each other in vitro. ARTS binding to XIAP is specific and related to its pro-apoptotic function, as mutant forms of ARTS (or related septins) that fail to bind XIAP failed to induce apoptosis. ARTS leads to decreased XIAP protein levels and caspase activation. Our data suggest that ARTS induces apoptosis by antagonizing IAPs.
- XAF1 (XIAP-associated factor 1) down-regulates XIAP by binding.
  Evidence (PMID 17613533; Homo sapiens): Immunoprecipitation studies indicate that xaf1 binds to xiap,birc2,birc3.
- embelin (chemical) down-regulates the activity of XIAP by chemical inhibition.
  Evidence (PMID 28704451; Homo sapiens, leukemia cell): Targeting of X-linked inhibitor of apoptosis protein and PI3-kinase/AKT signaling by embelin suppresses growth of leukemic cells.
- hsa-mir-149-5p (microRNA) represses the expression of XIAP by post transcriptional regulation.
  Evidence (PMID 29731888; Homo sapiens, HO-8910PM): XIAP was identified as a direct target gene of miR-149 in ovarian cancer cells. It was further shown that XIAP expression was upregulated in ovarian cancer tissues and cell lines, while it was negatively correlated with miR-149 in these tissues and cells.
- hsa-mir-186-5p (microRNA) represses the expression of XIAP by post transcriptional regulation.
  Evidence (PMID 30816481; Homo sapiens, cardiomyocyte cell line): The dual luciferase reporter gene experiment found that miR-186-5p could directly combine with the 3'-UTR of XIAP mRNA and further inhibit XIAP expression directly.
- hsa-mir-431-5p (microRNA) represses the expression of XIAP by post transcriptional regulation.
  Evidence (PMID 33023644; Homo sapiens, fibroblast-like synoviocyte): MiR-431-5p directly targeted XIAP in RA FLS and showed an inverse correlation with XIAP levels in synovial tissues. Notably, XIAP silencing partially reversed the effects of miR-431-5p inhibition in RA FLS.
- hsa-mir-519d-3p (microRNA) represses the expression of XIAP by post transcriptional regulation.
  Evidence (PMID 24790458; Homo sapiens, A2780/CDDP cell): Overexpression of miR-519d reduced XIAP expression at both the protein and mRNA levels.
- hsa-mir23a3p (microRNA) represses the expression of XIAP by post transcriptional regulation.
  Evidence (PMID 29113338; Homo sapiens, MCF-7 cell): Forced expression of miR-23a significantly reduced XIAP expression and promoted autophagy, whereas down-regulation of miR-23a increased XIAP expression and suppressed autophagy in breast cancer cells. XIAP was confirmed as a direct target of miR-23a by a reporter assay using the 3'UTR of XIAP